Phycocyanin
Rattus norvegicus, Comparative Toxicogenomics Database, MeSH D010798

Interactions in context:
- Phycocyanin inhibits the reaction [Streptozocin results in increased activity of ACHE protein] (PMID 32805344)
- Phycocyanin inhibits the reaction [tributyltin results in decreased expression of AIF1 protein] (PMID 26079211)
- Phycocyanin inhibits the reaction [Streptozocin results in decreased expression of AKT1 mRNA] (PMID 32805344)
- Wortmannin inhibits the reaction [Phycocyanin inhibits the reaction [Streptozocin results in decreased expression of AKT1 mRNA]] (PMID 32805344)
- Phycocyanin inhibits the reaction [Streptozocin results in increased expression of BAX protein] (PMID 32805344)
- Phycocyanin inhibits the reaction [tributyltin results in increased expression of BAX protein] (PMID 26079211)
- Wortmannin inhibits the reaction [Phycocyanin inhibits the reaction [Streptozocin results in increased expression of BAX protein]] (PMID 32805344)
- Phycocyanin inhibits the reaction [Streptozocin results in decreased expression of BCL2 protein] (PMID 32805344)
- Phycocyanin inhibits the reaction [Streptozocin results in decreased expression of BDNF protein] (PMID 32805344)
- Wortmannin inhibits the reaction [Phycocyanin inhibits the reaction [Streptozocin results in decreased expression of BDNF protein]] (PMID 32805344)
- Phycocyanin inhibits the reaction [tributyltin results in increased activity of CASP3 protein] (PMID 21477642)
- Phycocyanin inhibits the reaction [tributyltin results in increased expression of CASP3 protein modified form] (PMID 26079211)
- Phycocyanin inhibits the reaction [Streptozocin results in decreased expression of CHAT protein] (PMID 32805344)
- Phycocyanin inhibits the reaction [tributyltin results in decreased expression of CLDN5 protein] (PMID 26079211)
- Phycocyanin inhibits the reaction [tributyltin results in increased expression of GFAP protein] (PMID 26079211)
- Phycocyanin inhibits the reaction [tributyltin results in increased expression of GSR protein] (PMID 26079211)
- Phycocyanin inhibits the reaction [tributyltin results in increased expression of H2AX protein modified form] (PMID 26079211)
- Phycocyanin inhibits the reaction [Streptozocin results in decreased expression of IGF1 protein] (PMID 32805344)
- Wortmannin inhibits the reaction [Phycocyanin inhibits the reaction [Streptozocin results in decreased expression of IGF1 protein]] (PMID 32805344)
- Phycocyanin inhibits the reaction [Streptozocin results in decreased expression of INSR mRNA] (PMID 32805344)
- Wortmannin inhibits the reaction [Phycocyanin inhibits the reaction [Streptozocin results in decreased expression of INSR mRNA]] (PMID 32805344)
- Phycocyanin inhibits the reaction [Streptozocin results in decreased expression of IRS1 mRNA] (PMID 32805344)
- Wortmannin inhibits the reaction [Phycocyanin inhibits the reaction [Streptozocin results in decreased expression of IRS1 mRNA]] (PMID 32805344)
- [Phycocyanin co-treated with tributyltin] results in increased expression of ITGAM protein (PMID 26079211)
- Phycocyanin inhibits the reaction [tributyltin results in increased expression of NFE2L2 protein] (PMID 26079211)
- Phycocyanin inhibits the reaction [Streptozocin results in decreased expression of PIK3R1 mRNA] (PMID 32805344)
- Wortmannin inhibits the reaction [Phycocyanin inhibits the reaction [Streptozocin results in decreased expression of PIK3R1 mRNA]] (PMID 32805344)
- Phycocyanin inhibits the reaction [Streptozocin results in increased expression of PTEN mRNA] (PMID 32805344)
- Wortmannin inhibits the reaction [Phycocyanin inhibits the reaction [Streptozocin results in increased expression of PTEN mRNA]] (PMID 32805344)
- Phycocyanin inhibits the reaction [Streptozocin results in increased expression of RELA protein] (PMID 32805344)
- Phycocyanin inhibits the reaction [tributyltin results in increased expression of RELA protein] (PMID 26079211)
- Wortmannin inhibits the reaction [Phycocyanin inhibits the reaction [Streptozocin results in increased expression of RELA protein]] (PMID 32805344)
- Phycocyanin inhibits the reaction [Streptozocin results in increased expression of TNF protein] (PMID 32805344)
- Wortmannin inhibits the reaction [Phycocyanin inhibits the reaction [Streptozocin results in increased expression of TNF protein]] (PMID 32805344)

Effects on cell and tissue processes:
- Phycocyanin inhibits the reaction [tributyltin results in increased astrocyte activation], in Cerebral Cortex (PMID 26079211)
- Phycocyanin inhibits the reaction [tributyltin results in increased lipid oxidation], in Cerebral Cortex (PMID 26079211)
- Phycocyanin inhibits the reaction [Streptozocin results in decreased locomotion involved in locomotory behavior] (PMID 32805344)
- Phycocyanin inhibits the reaction [Streptozocin affects memory] (PMID 32805344)
- Phycocyanin inhibits the reaction [tributyltin results in increased positive regulation of apoptotic process], in Cerebral Cortex (PMID 26079211)
- Phycocyanin inhibits the reaction [tributyltin results in decreased positive regulation of autophagy], in Cerebral Cortex (PMID 26079211)
- Phycocyanin inhibits the reaction [tributyltin results in increased positive regulation of glutathione peroxidase activity], in Cerebral Cortex (PMID 26079211)
- Phycocyanin inhibits the reaction [tributyltin results in decreased positive regulation of multicellular organism growth] (PMID 26079211)
- Phycocyanin inhibits the reaction [tributyltin results in increased positive regulation of reactive oxygen species biosynthetic process], in Cerebral Cortex (PMID 26079211)
- Phycocyanin inhibits the reaction [tributyltin results in increased positive regulation of superoxide dismutase activity], in Cerebral Cortex (PMID 26079211)
- Phycocyanin inhibits the reaction [Streptozocin affects response to environmental enrichment] (PMID 32805344)
